Organism: Homo sapiens
Source: CORUM
Cell line: HEK293 cells, HeLa cells
Purification: coimmunoprecipitation
Reference: PMID 17057644

Subunits (2):
- CDH5 (cadherin 5): Cadherin-5
- PARD6A (par-6 family cell polarity regulator alpha): Partitioning defective 6 homolog alpha

Complex: CDH5-PARD6A complex, endothelial
Ectopic expression of VE-cadherin in epithelial cells affects tight junction formation. Findings suggest that in endothelial cells, another PAR protein complex exists that localizes to adherens junctions and does not promote cellular polarization through aPKC activity.
Synonyms: PARD6A-VE-cadherin complex, endothelial; PAR-6-VE-cadherin complex, endothelial
Functions: cell-cell junction assembly; anisotropic cell growth
